One subsystem of Koduru2022 - Leuconostoc mesenteroides subsp. mesenteroides ATCC 8293 (BioModels MODEL2311240001), a genome-scale metabolic model of Leuconostoc mesenteroides subsp. mesenteroides ATCC 8293: 1 reaction and 1 gene.

- Water + 14bdxyln → D-Xylose in the cytoplasm. XYLXYLc, encoded by COBRAProtein687 [m].

Subsystem: Starch and sucrose metabolism (Starch)